Kinetic measurements of one enzymatic reaction
Pyrococcus horikoshii: Methyltransferases (EC 2.1.1), PH1991 (O57712). Source: Archaeal NSUN6 catalyzes m5C72 modification on a wide-range of specific tRNAs (PMID 30541086).
  forward direction

Reaction: S-Adenosyl-L-methionine + tRNA(Ser)(GGA)-cytosine <-> S-Adenosyl-L-homocysteine + tRNA(Ser)(GGA)-5-methylcytosine (SABIO-RK)